EC 2.3.1.125: 1-alkyl-2-acetylglycerol O-acyltransferase

Other names: 1-hexadecyl-2-acetylglycerol acyltransferase
Class: Transferases (EC 2.-.-.-) > Acyltransferases (EC 2.3.-.-) > Transferring groups other than amino-acyl groups (EC 2.3.1.-)
Reaction catalysed:
- a 1-O-alkyl-2-acetyl-sn-glycerol + an acyl-CoA = a 1-O-alkyl-2-acetyl-3-acyl-sn-glycerol + CoA
Rhea reactions: a 1-O-alkyl-2-acetyl-sn-glycerol + an acyl-CoA = a 1-O-alkyl-2-acetyl-3-acyl-sn-glycerol + CoA (RHEA:21996)
Comments:
- A number of acyl-CoAs can act as acyl donor; maximum activity is obtained with linoleoyl-CoA.
- Not identical with EC 2.3.1.20.
